1,2-dihydroxynaphthalene
Homo sapiens, Comparative Toxicogenomics Database, MeSH C050642

1,2-dihydroxynaphthalene analog results in increased expression of mRNA:
- GCLC, HMOX1, SLC7A11 (PMID 25807370)

1,2-dihydroxynaphthalene analog results in increased expression of protein:
- HMOX1, SLC7A11 (PMID 25807370)

1,2-dihydroxynaphthalene affects the activity of protein:
- TOP2A, TOP2B (PMID 33760604)

1,2-dihydroxynaphthalene analog results in increased activity of protein:
- NFE2L2 (PMID 25807370)

Interactions in context:
- CAT protein inhibits the reaction [1,2-dihydroxynaphthalene analog results in increased activity of NFE2L2 protein] (PMID 25807370)
- Buthionine Sulfoximine promotes the reaction [1,2-dihydroxynaphthalene analog results in increased activity of NFE2L2 protein] (PMID 25807370)

Effects on cell and tissue processes:
- [1,2-dihydroxynaphthalene affects the activity of TOP2A protein] which results in increased cellular response to DNA damage stimulus (PMID 33760604)
- [1,2-dihydroxynaphthalene affects the activity of TOP2B protein] which results in increased cellular response to DNA damage stimulus (PMID 33760604)
- [1,2-dihydroxynaphthalene results in increased DNA topoisomerase type II (double strand cut, ATP-hydrolyzing) activity] which results in increased cellular response to DNA damage stimulus (PMID 33760604)
- Ascorbic Acid inhibits the reaction [[1,2-dihydroxynaphthalene affects the activity of TOP2A protein] which results in increased cellular response to DNA damage stimulus] (PMID 33760604)
- Ascorbic Acid inhibits the reaction [[1,2-dihydroxynaphthalene affects the activity of TOP2B protein] which results in increased cellular response to DNA damage stimulus] (PMID 33760604)
- Ascorbic Acid inhibits the reaction [[1,2-dihydroxynaphthalene results in increased DNA topoisomerase type II (double strand cut, ATP-hydrolyzing) activity] which results in increased cellular response to DNA damage stimulus] (PMID 33760604)
- Dithiothreitol inhibits the reaction [[1,2-dihydroxynaphthalene affects the activity of TOP2A protein] which results in increased cellular response to DNA damage stimulus] (PMID 33760604)
- Dithiothreitol inhibits the reaction [[1,2-dihydroxynaphthalene affects the activity of TOP2B protein] which results in increased cellular response to DNA damage stimulus] (PMID 33760604)
- Dithiothreitol inhibits the reaction [[1,2-dihydroxynaphthalene results in increased DNA topoisomerase type II (double strand cut, ATP-hydrolyzing) activity] which results in increased cellular response to DNA damage stimulus] (PMID 33760604)
- 1,2-dihydroxynaphthalene results in increased DNA topoisomerase type II (double strand cut, ATP-hydrolyzing) activity (PMID 33760604)
- 1,2-dihydroxynaphthalene analog results in increased positive regulation of reactive oxygen species biosynthetic process, in Epithelial Cells, Cell Line, Tumor (PMID 25807370)
